MNXR162011: Phospholipid: diacylglycerol acyltransferase (16:0/16:1(9Z)/16:1(9Z))

Reaction: 1,2-Diacyl-sn-glycerol(16:0/16:1(9Z)) (MNXM1091511) + Phosphatidylethanolamine(14:0/16:1(9Z)) (MNXM1093836) = Triacylglycerol (16:0/16:1(9Z)/16:1(9Z)) (MNXM1094177) + 1-tetradecanoyl-sn-glycero-3-phosphoethanolamine (MNXM1369092)
Not balanced or not checked.
Compounds:
- 1,2-Diacyl-sn-glycerol(16:0/16:1(9Z)) (MNXM1091511; biggM:12dgr1601619Z)
- Phosphatidylethanolamine(14:0/16:1(9Z)) (MNXM1093836; biggM:pe1401619Z)
- Triacylglycerol (16:0/16:1(9Z)/16:1(9Z)) (MNXM1094177; biggM:tag1601619Z1619Z)
- 1-tetradecanoyl-sn-glycero-3-phosphoethanolamine (MNXM1369092; chebi:84299), C19H40NO7P, charge 0, SMILES CCCCCCCCCCCCCC(=O)OC[C@@H](O)COP(=O)([O-])OCC[NH3+]

The same reaction in each source database:
- BiGG PLDAGAT_PALM_HDE_HDE_PE_9_c (Phospholipid: diacylglycerol acyltransferase (16:0/16:1(9Z)/16:1(9Z))): 1-Acyl-sn-glycero-3-phosphoethanolamine (n-C14:0) + Triacylglycerol (16:0/16:1(9Z)/16:1(9Z)) = 1,2-Diacyl-sn-glycerol(16:0/16:1(9Z)) + Phosphatidylethanolamine(14:0/16:1(9Z))
